Top biological network generated by Ingenuity Pathway Analysis for differentially expressed proteins of (A) ALDH+/CD44+CD24−, (B) ALDH+/CD49f-EpCAM+ and (C) CD44+CD24−/CD49f-EpCAM+
A quantitative proteomics analysis of MCF7 breast cancer stem and progenitor cell populations. Song Nie, et al. Proteomics. ;15(22):3772-3783. PMC4715579, F6

Top biological network generated by Ingenuity Pathway Analysis for differentially expressed proteins of (A) ALDH+/CD44+CD24−, (B) ALDH+/CD49f-EpCAM+ and (C) CD44+CD24−/CD49f-EpCAM+. Red and green represent over- and underexpressed proteins identified in this work; white indicates proteins that were not in the differentially expressed protein lists but related to the network. Solid arrows represent known direct interactions, and dotted arrows mean indirect interactions.

Candidate Homo sapiens genes, from OCR of the figure and alias matching: TUBB, NUMA1, SF3B1, STAU1, YBX3, RPLP0, GSN, NF2, NAMPT, LONP1, SNRPB, HSPD1, CCT4, PDCD11, PLAA, ANXA11, CSNK1A1, RUVBL2, ATXN10, CAPNS1, WTAP, PROX1, COPS5, GLO1, TARDBP, FUS
